Candidate Homo sapiens genes, from OCR of the figure and alias matching: SMAD2, SKI, SMAD3, SMAD4

Caption: Canonical TGF-β signaling pathway.
Paper: Functional validation reveals the novel missense V419L variant in TGFBR2 associated with Loeys–Dietz syndrome (LDS) impairs canonical TGF-β signaling. Margot A. Cousin, et al. Cold Spring Harb Mol Case Stud. 2017 Jul;3(4):a001727. PMC5495030, F1
Pathway figure: Canonical TGFB signaling pathway
